Kinetic measurements of one enzymatic reaction
Oryctolagus cuniculus: peptidyl-dipeptidase A (EC 3.4.15.1), ACE (P12822). Source: Mutations in two specific residues of testicular angiotensin-converting enzyme change its catalytic properties (PMID 7902354).
  forward direction; tissue testis; cofactor Zn2+; rate law Michaelis-Menten; recombinant; pH 7.5, 37 °C; concentration(Angiotensin I) 1e-05 to 0.0005 M, kcat 39.5 s^-1, Km(Angiotensin I) 9e-05 M
  forward direction; tissue testis; cofactor Zn2+

Reaction: H2O + Angiotensin I <-> Angiotensin II (SABIO-RK)
MetaNetX Reaction: MNXR130930